Canonical microRNA (miRNA) biogenesis pathway
MicroRNA Regulation of the Small Rho GTPase Regulators—Complexities and Opportunities in Targeting Cancer Metastasis. Brock A. Humphries, et al. Cancers (Basel). 2020 May;12(5):1092. PMC7281527, F1

Canonical microRNA (miRNA) biogenesis pathway. Canonically, the miRNAs are transcribed in the nucleus via their own promoters or their host gene promoters by RNA polymerase II or III. This results in the formation of a primary miRNA (pri-miRNA) transcript, which can range from hundreds to thousands of nucleotides long. After a polyadenylation and capping event, pri-miRNAs undergo a microprocessing cleavage event by a ribonuclease (RNase) III type enzyme, Drosha, and its binding partner DiGeorge syndrome critical region gene 8 (DGCR8) resulting in a ~60–120 nucleotide-long precursor miRNA transcript (pre-miRNA). Pre-miRNAs are then exported out of the nucleus by the karyopherin exportin-5 to the cytoplasm, where the RNase II enzyme, Dicer, processes the transcripts to form a miRNA duplex. The unwinding of the miRNA duplex occurs and one strand is usually degraded (miRNA* (star) strand), while the other (mature miRNA) is loaded into the RNA-induced silencing complex (RISC). The RISC probes for targets of the miRNA in the genome. Once bound to a target mRNA, the RISC may induce a negative expression of the mRNA in three ways: (1) mRNA destabilization and degradation, (2) mRNA translational inhibition, or (3) mRNA cleavage. The path at which the mRNA is regulated depends upon multiple factors of the mature miRNA.

Text mining of the figure suggests these Homo sapiens genes: DGCR8, DROSHA, STAR
Text mining of the figure suggests these Mus musculus genes: Dgcr8, Drosha, Star
